Reactions recorded in HMDB (Homo sapiens)

4,5-dihydroxy-6-{[5-hydroxy-2-(4-hydroxyphenyl)-4-oxo-3,4-dihydro-2H-1-benzopyran-7-yl]oxy}-2-(hydroxymethyl)oxan-3-yl 3,4,5-trihydroxybenzoate = 6-[(7-{[3,4-dihydroxy-6-(hydroxymethyl)-5-(3,4,5-trihydroxybenzoyloxy)oxan-2-yl]oxy}-2-(4-hydroxyphenyl)-4-oxo-3,4-dihydro-2H-1-benzopyran-5-yl)oxy]-3,4,5-trihydroxyoxane-2-carboxylic acid
4,5-dihydroxy-6-{[5-hydroxy-2-(4-hydroxyphenyl)-4-oxo-3,4-dihydro-2H-1-benzopyran-7-yl]oxy}-2-(hydroxymethyl)oxan-3-yl 3,4,5-trihydroxybenzoate = 6-(5-{[(4,5-dihydroxy-6-{[5-hydroxy-2-(4-hydroxyphenyl)-4-oxo-3,4-dihydro-2H-1-benzopyran-7-yl]oxy}-2-(hydroxymethyl)oxan-3-yl)oxy]carbonyl}-2,3-dihydroxyphenoxy)-3,4,5-trihydroxyoxane-2-carboxylic acid
4,5-dihydroxy-6-{[5-hydroxy-2-(4-hydroxyphenyl)-4-oxo-3,4-dihydro-2H-1-benzopyran-7-yl]oxy}-2-(hydroxymethyl)oxan-3-yl 3,4,5-trihydroxybenzoate = 6-(4-{[(4,5-dihydroxy-6-{[5-hydroxy-2-(4-hydroxyphenyl)-4-oxo-3,4-dihydro-2H-1-benzopyran-7-yl]oxy}-2-(hydroxymethyl)oxan-3-yl)oxy]carbonyl}-2,6-dihydroxyphenoxy)-3,4,5-trihydroxyoxane-2-carboxylic acid
4,5-dihydroxy-6-{[5-hydroxy-2-(4-hydroxyphenyl)-4-oxo-3,4-dihydro-2H-1-benzopyran-7-yl]oxy}-2-(hydroxymethyl)oxan-3-yl 3,4,5-trihydroxybenzoate = [4-(7-{[3,4-dihydroxy-6-(hydroxymethyl)-5-(3,4,5-trihydroxybenzoyloxy)oxan-2-yl]oxy}-5-hydroxy-4-oxo-3,4-dihydro-2H-1-benzopyran-2-yl)phenyl]oxidanesulfonic acid
4,5-dihydroxy-6-{[5-hydroxy-2-(4-hydroxyphenyl)-4-oxo-3,4-dihydro-2H-1-benzopyran-7-yl]oxy}-2-(hydroxymethyl)oxan-3-yl 3,4,5-trihydroxybenzoate = (4-{[(4,5-dihydroxy-6-{[5-hydroxy-2-(4-hydroxyphenyl)-4-oxo-3,4-dihydro-2H-1-benzopyran-7-yl]oxy}-2-(hydroxymethyl)oxan-3-yl)oxy]carbonyl}-2,6-dihydroxyphenyl)oxidanesulfonic acid
5-hydroxy-2-(4-hydroxyphenyl)-7-{[3,4,5-trihydroxy-6-(hydroxymethyl)oxan-2-yl]oxy}-3,4-dihydro-2H-1-benzopyran-4-one = 3,4,5-trihydroxy-6-[4-(5-hydroxy-4-oxo-7-{[3,4,5-trihydroxy-6-(hydroxymethyl)oxan-2-yl]oxy}-3,4-dihydro-2H-1-benzopyran-2-yl)phenoxy]oxane-2-carboxylic acid
5-hydroxy-2-(4-hydroxyphenyl)-7-{[3,4,5-trihydroxy-6-(hydroxymethyl)oxan-2-yl]oxy}-3,4-dihydro-2H-1-benzopyran-4-one = 3,4,5-trihydroxy-6-{[2-(4-hydroxyphenyl)-4-oxo-7-{[3,4,5-trihydroxy-6-(hydroxymethyl)oxan-2-yl]oxy}-3,4-dihydro-2H-1-benzopyran-5-yl]oxy}oxane-2-carboxylic acid
5-hydroxy-2-(4-hydroxyphenyl)-7-{[3,4,5-trihydroxy-6-(hydroxymethyl)oxan-2-yl]oxy}-3,4-dihydro-2H-1-benzopyran-4-one = [4-(5-hydroxy-4-oxo-7-{[3,4,5-trihydroxy-6-(hydroxymethyl)oxan-2-yl]oxy}-3,4-dihydro-2H-1-benzopyran-2-yl)phenyl]oxidanesulfonic acid
2-[2-(3,7-dimethylocta-2,6-dien-1-yl)-5-hydroxy-3-methoxyphenyl]-1-benzofuran-5,6-diol = 6-({2-[2-(3,7-dimethylocta-2,6-dien-1-yl)-5-hydroxy-3-methoxyphenyl]-6-hydroxy-1-benzofuran-5-yl}oxy)-3,4,5-trihydroxyoxane-2-carboxylic acid
2-[2-(3,7-dimethylocta-2,6-dien-1-yl)-5-hydroxy-3-methoxyphenyl]-1-benzofuran-5,6-diol = 6-({2-[2-(3,7-dimethylocta-2,6-dien-1-yl)-5-hydroxy-3-methoxyphenyl]-5-hydroxy-1-benzofuran-6-yl}oxy)-3,4,5-trihydroxyoxane-2-carboxylic acid
2-[5-hydroxy-2-(8-hydroxy-3,7-dimethylocta-2,6-dien-1-yl)-3-methoxyphenyl]-1-benzofuran-6-ol = 3,4,5-trihydroxy-6-({2-[5-hydroxy-2-(8-hydroxy-3,7-dimethylocta-2,6-dien-1-yl)-3-methoxyphenyl]-1-benzofuran-6-yl}oxy)oxane-2-carboxylic acid
2-[5-hydroxy-2-(8-hydroxy-3,7-dimethylocta-2,6-dien-1-yl)-3-methoxyphenyl]-1-benzofuran-6-ol = 3,4,5-trihydroxy-6-[3-(6-hydroxy-1-benzofuran-2-yl)-4-(8-hydroxy-3,7-dimethylocta-2,6-dien-1-yl)-5-methoxyphenoxy]oxane-2-carboxylic acid
2-{5-hydroxy-2-[4-hydroxy-3-(4-methylpent-3-en-1-yl)but-2-en-1-yl]-3-methoxyphenyl}-1-benzofuran-6-ol = 3,4,5-trihydroxy-6-[(2-{5-hydroxy-2-[4-hydroxy-3-(4-methylpent-3-en-1-yl)but-2-en-1-yl]-3-methoxyphenyl}-1-benzofuran-6-yl)oxy]oxane-2-carboxylic acid
2-{5-hydroxy-2-[4-hydroxy-3-(4-methylpent-3-en-1-yl)but-2-en-1-yl]-3-methoxyphenyl}-1-benzofuran-6-ol = 3,4,5-trihydroxy-6-[3-(6-hydroxy-1-benzofuran-2-yl)-4-[4-hydroxy-3-(4-methylpent-3-en-1-yl)but-2-en-1-yl]-5-methoxyphenoxy]oxane-2-carboxylic acid
2-[5-hydroxy-2-(4-hydroxy-3,7-dimethylocta-2,6-dien-1-yl)-3-methoxyphenyl]-1-benzofuran-6-ol = 3,4,5-trihydroxy-6-({2-[5-hydroxy-2-(4-hydroxy-3,7-dimethylocta-2,6-dien-1-yl)-3-methoxyphenyl]-1-benzofuran-6-yl}oxy)oxane-2-carboxylic acid
2-[5-hydroxy-2-(4-hydroxy-3,7-dimethylocta-2,6-dien-1-yl)-3-methoxyphenyl]-1-benzofuran-6-ol = 3,4,5-trihydroxy-6-[3-(6-hydroxy-1-benzofuran-2-yl)-4-(4-hydroxy-3,7-dimethylocta-2,6-dien-1-yl)-5-methoxyphenoxy]oxane-2-carboxylic acid
2-[5-hydroxy-2-(5-hydroxy-3,7-dimethylocta-2,6-dien-1-yl)-3-methoxyphenyl]-1-benzofuran-6-ol = 3,4,5-trihydroxy-6-({2-[5-hydroxy-2-(5-hydroxy-3,7-dimethylocta-2,6-dien-1-yl)-3-methoxyphenyl]-1-benzofuran-6-yl}oxy)oxane-2-carboxylic acid
2-[5-hydroxy-2-(5-hydroxy-3,7-dimethylocta-2,6-dien-1-yl)-3-methoxyphenyl]-1-benzofuran-6-ol = 3,4,5-trihydroxy-6-[3-(6-hydroxy-1-benzofuran-2-yl)-4-(5-hydroxy-3,7-dimethylocta-2,6-dien-1-yl)-5-methoxyphenoxy]oxane-2-carboxylic acid
2-{2-[5-(3,3-dimethyloxiran-2-yl)-3-methylpent-2-en-1-yl]-5-hydroxy-3-methoxyphenyl}-1-benzofuran-6-ol = 6-[(2-{2-[5-(3,3-dimethyloxiran-2-yl)-3-methylpent-2-en-1-yl]-5-hydroxy-3-methoxyphenyl}-1-benzofuran-6-yl)oxy]-3,4,5-trihydroxyoxane-2-carboxylic acid
2-{2-[5-(3,3-dimethyloxiran-2-yl)-3-methylpent-2-en-1-yl]-5-hydroxy-3-methoxyphenyl}-1-benzofuran-6-ol = 6-{4-[5-(3,3-dimethyloxiran-2-yl)-3-methylpent-2-en-1-yl]-3-(6-hydroxy-1-benzofuran-2-yl)-5-methoxyphenoxy}-3,4,5-trihydroxyoxane-2-carboxylic acid
2-(5-hydroxy-3-methoxy-2-{[3-methyl-3-(4-methylpent-3-en-1-yl)oxiran-2-yl]methyl}phenyl)-1-benzofuran-6-ol = 3,4,5-trihydroxy-6-{[2-(5-hydroxy-3-methoxy-2-{[3-methyl-3-(4-methylpent-3-en-1-yl)oxiran-2-yl]methyl}phenyl)-1-benzofuran-6-yl]oxy}oxane-2-carboxylic acid
2-(5-hydroxy-3-methoxy-2-{[3-methyl-3-(4-methylpent-3-en-1-yl)oxiran-2-yl]methyl}phenyl)-1-benzofuran-6-ol = 3,4,5-trihydroxy-6-[3-(6-hydroxy-1-benzofuran-2-yl)-5-methoxy-4-{[3-methyl-3-(4-methylpent-3-en-1-yl)oxiran-2-yl]methyl}phenoxy]oxane-2-carboxylic acid
2-[2-(3,7-dimethylocta-2,6-dien-1-yl)-5-hydroxy-3-methoxyphenyl]-1-benzofuran-6,7-diol = 6-({2-[2-(3,7-dimethylocta-2,6-dien-1-yl)-5-hydroxy-3-methoxyphenyl]-6-hydroxy-1-benzofuran-7-yl}oxy)-3,4,5-trihydroxyoxane-2-carboxylic acid
2-[2-(3,7-dimethylocta-2,6-dien-1-yl)-5-hydroxy-3-methoxyphenyl]-1-benzofuran-6,7-diol = 6-({2-[2-(3,7-dimethylocta-2,6-dien-1-yl)-5-hydroxy-3-methoxyphenyl]-7-hydroxy-1-benzofuran-6-yl}oxy)-3,4,5-trihydroxyoxane-2-carboxylic acid
2-[2-(3,7-dimethylocta-2,6-dien-1-yl)-5-hydroxy-3-methoxyphenyl]-1-benzofuran-4,6-diol = 6-({2-[2-(3,7-dimethylocta-2,6-dien-1-yl)-5-hydroxy-3-methoxyphenyl]-6-hydroxy-1-benzofuran-4-yl}oxy)-3,4,5-trihydroxyoxane-2-carboxylic acid
2-[2-(3,7-dimethylocta-2,6-dien-1-yl)-5-hydroxy-3-methoxyphenyl]-1-benzofuran-4,6-diol = 6-({2-[2-(3,7-dimethylocta-2,6-dien-1-yl)-5-hydroxy-3-methoxyphenyl]-4-hydroxy-1-benzofuran-6-yl}oxy)-3,4,5-trihydroxyoxane-2-carboxylic acid
4-(3,7-dimethylocta-2,6-dien-1-yl)-3-(6-hydroxy-1-benzofuran-2-yl)-5-methoxybenzene-1,2-diol = 6-[3-(3,7-dimethylocta-2,6-dien-1-yl)-6-hydroxy-2-(6-hydroxy-1-benzofuran-2-yl)-4-methoxyphenoxy]-3,4,5-trihydroxyoxane-2-carboxylic acid
4-(3,7-dimethylocta-2,6-dien-1-yl)-3-(6-hydroxy-1-benzofuran-2-yl)-5-methoxybenzene-1,2-diol = 6-({2-[2-(3,7-dimethylocta-2,6-dien-1-yl)-5,6-dihydroxy-3-methoxyphenyl]-1-benzofuran-6-yl}oxy)-3,4,5-trihydroxyoxane-2-carboxylic acid
4-(3,7-dimethylocta-2,6-dien-1-yl)-3-(6-hydroxy-1-benzofuran-2-yl)-5-methoxybenzene-1,2-diol = 6-[4-(3,7-dimethylocta-2,6-dien-1-yl)-2-hydroxy-3-(6-hydroxy-1-benzofuran-2-yl)-5-methoxyphenoxy]-3,4,5-trihydroxyoxane-2-carboxylic acid
4-(3,7-dimethylocta-2,6-dien-1-yl)-5-(6-hydroxy-1-benzofuran-2-yl)-3-methoxybenzene-1,2-diol = 6-[3-(3,7-dimethylocta-2,6-dien-1-yl)-6-hydroxy-4-(6-hydroxy-1-benzofuran-2-yl)-2-methoxyphenoxy]-3,4,5-trihydroxyoxane-2-carboxylic acid
4-(3,7-dimethylocta-2,6-dien-1-yl)-5-(6-hydroxy-1-benzofuran-2-yl)-3-methoxybenzene-1,2-diol = 6-({2-[2-(3,7-dimethylocta-2,6-dien-1-yl)-4,5-dihydroxy-3-methoxyphenyl]-1-benzofuran-6-yl}oxy)-3,4,5-trihydroxyoxane-2-carboxylic acid
4-(3,7-dimethylocta-2,6-dien-1-yl)-5-(6-hydroxy-1-benzofuran-2-yl)-3-methoxybenzene-1,2-diol = 6-[4-(3,7-dimethylocta-2,6-dien-1-yl)-2-hydroxy-5-(6-hydroxy-1-benzofuran-2-yl)-3-methoxyphenoxy]-3,4,5-trihydroxyoxane-2-carboxylic acid
11,15,17-trihydroxy-6,8,20-trioxapentacyclo[10.8.0.0²,⁹.0³,⁷.0¹⁴,¹⁹]icosa-1(12),2(9),4,10,14,16,18-heptaen-13-one = 6-({11,15-dihydroxy-13-oxo-6,8,20-trioxapentacyclo[10.8.0.0²,⁹.0³,⁷.0¹⁴,¹⁹]icosa-1(12),2(9),4,10,14,16,18-heptaen-17-yl}oxy)-3,4,5-trihydroxyoxane-2-carboxylic acid
11,15,17-trihydroxy-6,8,20-trioxapentacyclo[10.8.0.0²,⁹.0³,⁷.0¹⁴,¹⁹]icosa-1(12),2(9),4,10,14,16,18-heptaen-13-one = 6-({11,17-dihydroxy-13-oxo-6,8,20-trioxapentacyclo[10.8.0.0²,⁹.0³,⁷.0¹⁴,¹⁹]icosa-1(12),2(9),4,10,14(19),15,17-heptaen-15-yl}oxy)-3,4,5-trihydroxyoxane-2-carboxylic acid
11,15,17-trihydroxy-6,8,20-trioxapentacyclo[10.8.0.0²,⁹.0³,⁷.0¹⁴,¹⁹]icosa-1(12),2(9),4,10,14,16,18-heptaen-13-one = 6-({15,17-dihydroxy-13-oxo-6,8,20-trioxapentacyclo[10.8.0.0²,⁹.0³,⁷.0¹⁴,¹⁹]icosa-1,4,9,11,14,16,18-heptaen-11-yl}oxy)-3,4,5-trihydroxyoxane-2-carboxylic acid
11,15,16-trihydroxy-6,8,20-trioxapentacyclo[10.8.0.0²,⁹.0³,⁷.0¹⁴,¹⁹]icosa-1(12),2(9),4,10,14(19),15,17-heptaen-13-one = 6-({11,15-dihydroxy-13-oxo-6,8,20-trioxapentacyclo[10.8.0.0²,⁹.0³,⁷.0¹⁴,¹⁹]icosa-1(12),2(9),4,10,14(19),15,17-heptaen-16-yl}oxy)-3,4,5-trihydroxyoxane-2-carboxylic acid
11,15,16-trihydroxy-6,8,20-trioxapentacyclo[10.8.0.0²,⁹.0³,⁷.0¹⁴,¹⁹]icosa-1(12),2(9),4,10,14(19),15,17-heptaen-13-one = 6-({11,16-dihydroxy-13-oxo-6,8,20-trioxapentacyclo[10.8.0.0²,⁹.0³,⁷.0¹⁴,¹⁹]icosa-1(12),2(9),4,10,14(19),15,17-heptaen-15-yl}oxy)-3,4,5-trihydroxyoxane-2-carboxylic acid
11,15,16-trihydroxy-6,8,20-trioxapentacyclo[10.8.0.0²,⁹.0³,⁷.0¹⁴,¹⁹]icosa-1(12),2(9),4,10,14(19),15,17-heptaen-13-one = 6-({15,16-dihydroxy-13-oxo-6,8,20-trioxapentacyclo[10.8.0.0²,⁹.0³,⁷.0¹⁴,¹⁹]icosa-1,4,9,11,14(19),15,17-heptaen-11-yl}oxy)-3,4,5-trihydroxyoxane-2-carboxylic acid
12,16-dihydroxy-5,7,9,21-tetraoxahexacyclo[11.8.0.0²,¹⁰.0³,⁸.0⁴,⁶.0¹⁵,²⁰]henicosa-1(13),2(10),11,15,17,19-hexaen-14-one = 3,4,5-trihydroxy-6-({12-hydroxy-14-oxo-5,7,9,21-tetraoxahexacyclo[11.8.0.0²,¹⁰.0³,⁸.0⁴,⁶.0¹⁵,²⁰]henicosa-1(13),2(10),11,15(20),16,18-hexaen-16-yl}oxy)oxane-2-carboxylic acid
12,16-dihydroxy-5,7,9,21-tetraoxahexacyclo[11.8.0.0²,¹⁰.0³,⁸.0⁴,⁶.0¹⁵,²⁰]henicosa-1(13),2(10),11,15,17,19-hexaen-14-one = 3,4,5-trihydroxy-6-({16-hydroxy-14-oxo-5,7,9,21-tetraoxahexacyclo[11.8.0.0²,¹⁰.0³,⁸.0⁴,⁶.0¹⁵,²⁰]henicosa-1,10,12,15,17,19-hexaen-12-yl}oxy)oxane-2-carboxylic acid
11,15,17-trihydroxy-6,8,20-trioxapentacyclo[10.8.0.0²,⁹.0³,⁷.0¹⁴,¹⁹]icosa-1(12),2(9),10,14,16,18-hexaen-13-one = 6-({11,15-dihydroxy-13-oxo-6,8,20-trioxapentacyclo[10.8.0.0²,⁹.0³,⁷.0¹⁴,¹⁹]icosa-1(12),2(9),10,14,16,18-hexaen-17-yl}oxy)-3,4,5-trihydroxyoxane-2-carboxylic acid
11,15,17-trihydroxy-6,8,20-trioxapentacyclo[10.8.0.0²,⁹.0³,⁷.0¹⁴,¹⁹]icosa-1(12),2(9),10,14,16,18-hexaen-13-one = 6-({11,17-dihydroxy-13-oxo-6,8,20-trioxapentacyclo[10.8.0.0²,⁹.0³,⁷.0¹⁴,¹⁹]icosa-1(12),2(9),10,14(19),15,17-hexaen-15-yl}oxy)-3,4,5-trihydroxyoxane-2-carboxylic acid
11,15,17-trihydroxy-6,8,20-trioxapentacyclo[10.8.0.0²,⁹.0³,⁷.0¹⁴,¹⁹]icosa-1(12),2(9),10,14,16,18-hexaen-13-one = 6-({15,17-dihydroxy-13-oxo-6,8,20-trioxapentacyclo[10.8.0.0²,⁹.0³,⁷.0¹⁴,¹⁹]icosa-1,9,11,14,16,18-hexaen-11-yl}oxy)-3,4,5-trihydroxyoxane-2-carboxylic acid
11,15,16-trihydroxy-6,8,20-trioxapentacyclo[10.8.0.0²,⁹.0³,⁷.0¹⁴,¹⁹]icosa-1(12),2(9),10,14(19),15,17-hexaen-13-one = 6-({11,15-dihydroxy-13-oxo-6,8,20-trioxapentacyclo[10.8.0.0²,⁹.0³,⁷.0¹⁴,¹⁹]icosa-1(12),2(9),10,14(19),15,17-hexaen-16-yl}oxy)-3,4,5-trihydroxyoxane-2-carboxylic acid
11,15,16-trihydroxy-6,8,20-trioxapentacyclo[10.8.0.0²,⁹.0³,⁷.0¹⁴,¹⁹]icosa-1(12),2(9),10,14(19),15,17-hexaen-13-one = 6-({11,16-dihydroxy-13-oxo-6,8,20-trioxapentacyclo[10.8.0.0²,⁹.0³,⁷.0¹⁴,¹⁹]icosa-1(12),2(9),10,14(19),15,17-hexaen-15-yl}oxy)-3,4,5-trihydroxyoxane-2-carboxylic acid
11,15,16-trihydroxy-6,8,20-trioxapentacyclo[10.8.0.0²,⁹.0³,⁷.0¹⁴,¹⁹]icosa-1(12),2(9),10,14(19),15,17-hexaen-13-one = 6-({15,16-dihydroxy-13-oxo-6,8,20-trioxapentacyclo[10.8.0.0²,⁹.0³,⁷.0¹⁴,¹⁹]icosa-1,9,11,14(19),15,17-hexaen-11-yl}oxy)-3,4,5-trihydroxyoxane-2-carboxylic acid
5,17-dihydroxy-11,15-dimethoxy-6,8,20-trioxapentacyclo[10.8.0.0²,⁹.0³,⁷.0¹⁴,¹⁹]icosa-1(12),2(9),10,14,16,18-hexaen-13-one = 3,4,5-trihydroxy-6-({5-hydroxy-11,15-dimethoxy-13-oxo-6,8,20-trioxapentacyclo[10.8.0.0²,⁹.0³,⁷.0¹⁴,¹⁹]icosa-1(12),2(9),10,14,16,18-hexaen-17-yl}oxy)oxane-2-carboxylic acid
5,16-dihydroxy-11,15-dimethoxy-6,8,20-trioxapentacyclo[10.8.0.0²,⁹.0³,⁷.0¹⁴,¹⁹]icosa-1(12),2(9),10,14(19),15,17-hexaen-13-one = 3,4,5-trihydroxy-6-({5-hydroxy-11,15-dimethoxy-13-oxo-6,8,20-trioxapentacyclo[10.8.0.0²,⁹.0³,⁷.0¹⁴,¹⁹]icosa-1(12),2(9),10,14(19),15,17-hexaen-16-yl}oxy)oxane-2-carboxylic acid
5,15-dihydroxy-11-methoxy-6,8,20-trioxapentacyclo[10.8.0.0²,⁹.0³,⁷.0¹⁴,¹⁹]icosa-1(12),2(9),10,14,16,18-hexaen-13-one = 3,4,5-trihydroxy-6-({5-hydroxy-11-methoxy-13-oxo-6,8,20-trioxapentacyclo[10.8.0.0²,⁹.0³,⁷.0¹⁴,¹⁹]icosa-1(12),2(9),10,14(19),15,17-hexaen-15-yl}oxy)oxane-2-carboxylic acid
5,11-dihydroxy-15-methoxy-6,8,20-trioxapentacyclo[10.8.0.0²,⁹.0³,⁷.0¹⁴,¹⁹]icosa-1(12),2(9),10,14,16,18-hexaen-13-one = 3,4,5-trihydroxy-6-({5-hydroxy-15-methoxy-13-oxo-6,8,20-trioxapentacyclo[10.8.0.0²,⁹.0³,⁷.0¹⁴,¹⁹]icosa-1,9,11,14,16,18-hexaen-11-yl}oxy)oxane-2-carboxylic acid
4,5-dihydroxy-11,15-dimethoxy-6,8,20-trioxapentacyclo[10.8.0.0²,⁹.0³,⁷.0¹⁴,¹⁹]icosa-1(12),2(9),10,14,16,18-hexaen-13-one = 3,4,5-trihydroxy-6-({5-hydroxy-11,15-dimethoxy-13-oxo-6,8,20-trioxapentacyclo[10.8.0.0²,⁹.0³,⁷.0¹⁴,¹⁹]icosa-1(12),2(9),10,14,16,18-hexaen-4-yl}oxy)oxane-2-carboxylic acid
4,5-dihydroxy-11,15-dimethoxy-6,8,20-trioxapentacyclo[10.8.0.0²,⁹.0³,⁷.0¹⁴,¹⁹]icosa-1(12),2(9),10,14,16,18-hexaen-13-one = {5-hydroxy-11,15-dimethoxy-13-oxo-6,8,20-trioxapentacyclo[10.8.0.0²,⁹.0³,⁷.0¹⁴,¹⁹]icosa-1(12),2(9),10,14,16,18-hexaen-4-yl}oxidanesulfonic acid
15-(3-methylbut-2-en-1-yl)-8,17-dioxatetracyclo[8.7.0.0²,⁷.0¹¹,¹⁶]heptadeca-2(7),3,5,11(16),12,14-hexaene-4,5,14-triol = 6-{[5,14-dihydroxy-15-(3-methylbut-2-en-1-yl)-8,17-dioxatetracyclo[8.7.0.0²,⁷.0¹¹,¹⁶]heptadeca-2,4,6,11(16),12,14-hexaen-4-yl]oxy}-3,4,5-trihydroxyoxane-2-carboxylic acid
15-(3-methylbut-2-en-1-yl)-8,17-dioxatetracyclo[8.7.0.0²,⁷.0¹¹,¹⁶]heptadeca-2(7),3,5,11(16),12,14-hexaene-4,5,14-triol = 6-{[4,14-dihydroxy-15-(3-methylbut-2-en-1-yl)-8,17-dioxatetracyclo[8.7.0.0²,⁷.0¹¹,¹⁶]heptadeca-2,4,6,11(16),12,14-hexaen-5-yl]oxy}-3,4,5-trihydroxyoxane-2-carboxylic acid
15-(3-methylbut-2-en-1-yl)-8,17-dioxatetracyclo[8.7.0.0²,⁷.0¹¹,¹⁶]heptadeca-2(7),3,5,11(16),12,14-hexaene-4,5,14-triol = 6-{[4,5-dihydroxy-15-(3-methylbut-2-en-1-yl)-8,17-dioxatetracyclo[8.7.0.0²,⁷.0¹¹,¹⁶]heptadeca-2(7),3,5,11(16),12,14-hexaen-14-yl]oxy}-3,4,5-trihydroxyoxane-2-carboxylic acid
15-(3-methylbut-2-en-1-yl)-8,17-dioxatetracyclo[8.7.0.0²,⁷.0¹¹,¹⁶]heptadeca-2(7),3,5,11(16),12,14-hexaene-5,13,14-triol = 6-{[5,14-dihydroxy-15-(3-methylbut-2-en-1-yl)-8,17-dioxatetracyclo[8.7.0.0²,⁷.0¹¹,¹⁶]heptadeca-2(7),3,5,11(16),12,14-hexaen-13-yl]oxy}-3,4,5-trihydroxyoxane-2-carboxylic acid
15-(3-methylbut-2-en-1-yl)-8,17-dioxatetracyclo[8.7.0.0²,⁷.0¹¹,¹⁶]heptadeca-2(7),3,5,11(16),12,14-hexaene-5,13,14-triol = 6-{[13,14-dihydroxy-15-(3-methylbut-2-en-1-yl)-8,17-dioxatetracyclo[8.7.0.0²,⁷.0¹¹,¹⁶]heptadeca-2(7),3,5,11(16),12,14-hexaen-5-yl]oxy}-3,4,5-trihydroxyoxane-2-carboxylic acid
15-(3-methylbut-2-en-1-yl)-8,17-dioxatetracyclo[8.7.0.0²,⁷.0¹¹,¹⁶]heptadeca-2(7),3,5,11(16),12,14-hexaene-5,13,14-triol = 6-{[5,13-dihydroxy-15-(3-methylbut-2-en-1-yl)-8,17-dioxatetracyclo[8.7.0.0²,⁷.0¹¹,¹⁶]heptadeca-2(7),3,5,11,13,15-hexaen-14-yl]oxy}-3,4,5-trihydroxyoxane-2-carboxylic acid
15-(4-hydroxy-3-methylbut-2-en-1-yl)-8,17-dioxatetracyclo[8.7.0.0²,⁷.0¹¹,¹⁶]heptadeca-2(7),3,5,11(16),12,14-hexaene-5,14-diol = 3,4,5-trihydroxy-6-{[14-hydroxy-15-(4-hydroxy-3-methylbut-2-en-1-yl)-8,17-dioxatetracyclo[8.7.0.0²,⁷.0¹¹,¹⁶]heptadeca-2(7),3,5,11(16),12,14-hexaen-5-yl]oxy}oxane-2-carboxylic acid
15-(4-hydroxy-3-methylbut-2-en-1-yl)-8,17-dioxatetracyclo[8.7.0.0²,⁷.0¹¹,¹⁶]heptadeca-2(7),3,5,11(16),12,14-hexaene-5,14-diol = 3,4,5-trihydroxy-6-{[5-hydroxy-15-(4-hydroxy-3-methylbut-2-en-1-yl)-8,17-dioxatetracyclo[8.7.0.0²,⁷.0¹¹,¹⁶]heptadeca-2(7),3,5,11(16),12,14-hexaen-14-yl]oxy}oxane-2-carboxylic acid